# UDP-N-acetyl-D-galactosamine + GD3 <=> UDP + GD2
KEGG reaction R05946

Equation:
UDP-N-acetyl-D-galactosamine + GD3 <=> UDP + GD2

Pathways:
- Glycosphingolipid biosynthesis - ganglio series (map00604)
- Metabolic pathways (map01100)

Enzymes:
- (N-acetylneuraminyl)-galactosylglucosylceramide N-acetylgalactosaminyltransferase (EC 2.4.1.92)

Orthologs:
- (N-Acetylneuraminyl)-galactosylglucosylceramide N-acetylgalactosaminyltransferase (B4GALNT1, GALGT, K00725): human B4GALNT1

Comment:
- Same as: R05109
